Illustration representing the probable site of action of bioactive polyphenols
Polyphenols as Therapeutics in Respiratory Diseases: Moving from Preclinical Evidence to Potential Clinical Applications. Talha Bin Emran, et al. Int J Biol Sci. 2024;20(8). PMC11186353, F2

Illustration representing the probable site of action of bioactive polyphenols. Upon exposure to harmful particles and pathogens, macrophages are activated, triggering the release of pro-inflammatory cytokines (e.g., IL-6, TNF-α) and reactive oxygen species. This cascade activates the NF-κB pathway and immune response genes, resulting in airway inflammation, structural remodeling, and lung damage, ultimately culminating in COPD. The figure was designed by Biorender.com program (https://biorender.com/, accessed on 20 March 2024)

Possible Homo sapiens genes, matched automatically to the figure's text: PARTICL, COPD, ARCN1, RELA, SYT1, GORASP1, WNK1, REL, CD40, ARHGEF7, ASCC1, H3P40, IL6, IL1A, IL1B, CXCL8, TNF, SPINK5, IKBKG, CHUK, IKBKB, SMN1
